Pathway figure: Retinoid signaling (RA) signaling pathway
Paper: Metabolic disturbances of the vitamin A pathway in human diaphragmatic hernia. Karen Coste, et al. Am J Physiol Lung Cell Mol Physiol. 2015 Jan 15;308(2):L147-L157. PMC4338943, Fig. 1
Text mining of the figure suggests these Homo sapiens genes: RBP4, CYP26A1, LRAT, BCO2, CYP26B1, CYP26C1, ALDH1A1, ALDH1A2, ALDH1A3, CRABP1, CRABP2, ALDH8A1, ADH4, RDH10, DHRS9, DHRS4

Caption: Overview of the retinoid signaling (RA) signaling pathway. Through a multistep cytosolic process, plasmatic retinol and β-carotene are converted into retinaldehyde and finally into retinoic acid. Retinol can be stored as retinyl ester. RA is transferred down to the nucleus where it binds to RA receptor dimers (RAR/RXR) and acts at short DNA sequences (RA response elements) to activate the transcription of target genes. Alternatively, intracellular RA can be catabolized through the cytochrome P-450 pathway. AKR1B1 and AKR1B10, aldo-keto reductase 1B1 and 1B10; ADH3 and ADH4, alcohol dehydrogenase 3 and 4; ALDH1A1, ALDH1A2, and ALDH1A3, aldehyde dehydrogenase 1 family, member A1 to A3 (also known as RALDH1-3); ALDH8A1, aldehyde dehydrogenase 8 family, member A1 (also known as RALDH4); b-ctn, β-carotene; BCMO1, β-carotene 15,15′-monooxygenase 1; BCO2, β-carotene oxygenase 2; CRABP1 and CRABP2, cellular RA binding protein 1 and 2; CRBP1 and CRBP2, cellular retinol binding protein 1 and 2; CYP26A1, CYP26B1, and CYP26C1, cytochrome P-450 A1, B1, and C1; DGAT, diacylglycerol acyl transferase; DHRS4 and DHRS9, short-chain dehydrogenase reductase 4 and 9; LRAT, lecithin retinol acyltransferase; RA, retinoic acid; Ral, retinaldehyde; RAR, retinoic acid receptor; RARE, retinoic acid response element; RBP4, retinol binding protein 4; RDH10, retinol dehydrogenase 10 (all-trans); RE, retinyl esters; REH, retinyl ester hydrolase; Rol, retinol; RXR, retinoid X receptor; STRA 6, stimulated by retinoic acid 6.
